BBSome complex
Organism: Homo sapiens
Complex Portal accession: CPX-1908
Also called: BBIP1-BBS1-BBS2-BBS4-BBS5-BBS7-TTC8-BBS9 complex; BBIP1:BBS1:BBS2:BBS4:BBS5:BBS7:TTC8:BBS9

The BBSome complex is thought to function as a coat complex required for sorting of specific membrane proteins to the primary cilia. The BBSome complex is required for ciliogenesis but is dispensable for centriolar satellite function. This ciliogenic function is mediated in part by the Rab8 GDP/GTP exchange factor (P61006/Q92930), which localizes to the basal body and contacts the BBSome. RAB8(GTP) enters the primary cilium and promotes extension of the ciliary membrane. Firstly the BBSome associates with the ciliary membrane and binds to RAB3IP/RABIN8, the guanosyl exchange factor (GEF) for RAB8 and then the RAB8-GTP localizes to the cilium and promotes docking and fusion of carrier vesicles to the base of the ciliary membrane. The BBSome complex, together with the LTZL1, controls SMO ciliary trafficking and contributes to the sonic hedgehog pathway regulation.

Properties: The apparent molecular weight of the BBSome (438 kDa) calculated from its measured Stokes radius (78 A) and sedimentation coefficient (14 S) is in close agreement with its predicted molecular weight of 470 kDa.

Gene Ontology: cilium assembly (GO:0060271); BBSome (GO:0034464); ciliary membrane (GO:0060170)

Components:
BBIP1 (BBSome-interacting protein 1, UniProt A8MTZ0)
BBS9 (Protein PTHB1, UniProt Q3SYG4)
BBS7 (BBSome complex member BBS7, UniProt Q8IWZ6)
BBS5 (BBSome complex member BBS5, UniProt Q8N3I7)
BBS1 (BBSome complex member BBS1, UniProt Q8NFJ9)
TTC8 (Tetratricopeptide repeat protein 8, UniProt Q8TAM2)
BBS4 (BBSome complex member BBS4, UniProt Q96RK4)
BBS2 (BBSome complex member BBS2, UniProt Q9BXC9)

Disease: Ciliopathy [EFO:0003900]: Ciliary dysfunction leads to a broad spectrum of disorders, collectively termed ciliopathies. Overlapping clinical features include retinal degeneration, renal cystic disease, skeletal abnormalities, fibrosis of various organ, and a complex range of anatomical and functional defects of the central and peripheral nervous system. The ciliopathy range of diseases includes Meckel-Gruber syndrome, Bardet-Biedl syndrome, Joubert syndrome, nephronophtisis, Senior-Loken syndrome, and Jeune asphyxiating thoracic dystrophy among others. Single-locus allelism is insufficient to explain the variable penetrance and expressivity of such disorders, leading to the suggestion that variations across multiple sites of the ciliary proteome, including BBS1, influence the clinical outcome.
Reactome: R-HSA-5617794
PDB structures: 6xt9
EMDB maps: EMD-10617
Evidence: biological system reconstruction evidence based on inference from background scientific knowledge used in manual assertion (ECO:0005547)
References: PMID 19549489, PMID 20080638, PMID 22500027, PMID 17574030, PMID 19081074, PMID 31951201